Olfr329 (MGI:MGI:3030163)
Organism: Mus musculus
Type: Gene Ontology causal activity model

Annotated activities:
- Or2t29 acts causally upstream of or within sensory perception of smell [PMID 14611657]
- Or2t29 acts causally upstream of or within G protein-coupled receptor signaling pathway [PMID 14611657]
- Or2t29 has olfactory receptor activity [PMID 14611657]
Other statements:
- Or2t29 (located in membrane) [PMID 14611657]